MNXR185013: lipid A phosphoethanolamine transferase

Reaction: L-1-PHOSPHATIDYL-ETHANOLAMINE (MNXM1108119) + H(+) (MNXM1) + lipid A hexaacyl 1-(2-aminoethyl diphosphate) (E. coli) (MNXM728635) = DIACYLGLYCEROL (MNXM1108365) + lipid A 1,4'-bis(2-aminoethyl diphosphate) (E. coli) (MNXM146581)
Mass and charge balanced.
EC numbers: 2.7.8.43 (lipid A phosphoethanolamine transferase)

The same reaction in each source database:
- ModelSEED rxn43193: H+ + L-1-PHOSPHATIDYL-ETHANOLAMINE + Lipid-A-1-2-aminoethyl-PP = DIACYLGLYCEROL + Lipid-A-1-4prime-2-aminoethyl-PP
